ethanol degradation II

Organism: Arabidopsis thaliana
Source: AraCyc PMN 17

Identifier: PWY66-21
Pathway class: Ethanol Degradation
References: PMID 10859180, 19320993, 11420176, 12456329, 12870777, 12065293, 12901271, 3519419

Summary:
Supporting evidence for this pathway in Arabidopsis thaliana col: This pathway is on the list of Accept-If-Predicted Pathways (AIPP) generated for the COMET project, which includes pathways that are present widely throughout the plant kingdom. The AIPP list contains pathways that are automatically accepted if they are predicted for any plant species database. However, AIPP pathways are not automatically imported into databases if they are not predicted by the Pathologic program. Summary from MetaCyc: This ethanol degradation pathway begins with conversion of ethanol to acetaldehyde by cytosolic alcohol dehydrogenase. The resulting acetaldehyde passes into the mitochondrial compartment where it is converted to acetate (by mitochondrial aldehyde dehydrogenase). Should acetate be activated to acetyl-CoA within the liver, it would not be oxidized by the Krebs cycle because of the prevailing high ratio of NADH + H / NAD+ within the liver mitochondrial matrix. Consequently, acetate leaves the mitochondrial compartment and the hepatocyte to be metabolised by extra-hepatic tissues. Extrahepatic tissues take up acetate where it is converted to acetyl-CoA [PMID 11420176]. Four distinct human ethanol degradation pathways have been described - three oxidative pathways and one nonoxidative pathway. All oxidative pathways mediate the oxidation of ethanol to acetaldehye which is then oxidized to acetate for subsequent extra-hepatic activation to acetyl-CoA [PMID 11420176]. Oxidative pathways are differentiated based on the enzyme/mechanism by which ethanol is oxidized to acetaldehyde. The present pathway utilizes cytoplasmic alcohol dehydrogenase with the other two oxidative pathways utilizing endoplasmic reticulum Microsomal Ethanol Oxidizing System (MEOS) (ethanol degradation III) and peroxisomal catalase (ethanol degradation IV), respectively. MEOS is also known as Cytochrome P450 2E1. The nonoxidative pathway is less well characterized but produces fatty acid ethyl esters (FAEEs) as primary end products [PMID 12456329]. Oxidative and nonoxidative pathways have been demonstrated in a range of tissues including gastric, pancreatic, hepatic and lung. Inhibition of oxidative ethanol degradation pathways raises both hepatic and pancreatic FAEE levels demonstrating that oxidative and nonoxidative pathways are alternative metabolically linked pathways. Pancreatic ethanol metabolism occurs predominantly by the nonoxidative pathway but oxidative routes to acetaldehyde have also been demonstrated in the pancreas - the cytochrome P450 2E1 and alcohol dehydrogenase pathways [PMID 12870777]. Ethanol metabolism occurs predominantly in the liver and the resulting oxidative metabolite acetaldehyde is thought to play a role in alcohol induced liver injury. Additionally, there is now solid evidence that FAEEs also play a role in alcoholic pancreatitis [PMID 12065293]. Blood and organ levels of FAEEs are raised by ethanol consumption with the highest concentration observed in the pancreas. FAEE generation from ethanol is greater in the pancreas than in any other organ suggesting that the pancreatic pathway contributes to raised blood and organ FAEE levels [PMID 12065293]. Under conditions of acute ethanol consumption, the majority of ethanol is degraded by the hepatic oxidative pathways predominantly the alcohol dehydrogenase mediated pathway. However, under conditions of chronic ethanol consumption, hepatic MEOS activity and nonoxidative pathways are induced and quantitatively make a greater contribution to ethanol catabolism. The stimulatory effect of ethanol on Cytochrome P450 2E1 levels results in increased oxygen consumption, production of excess free radicals and increased metabolism of ethanol, vitamin A and testosterone - the chronic effects of which contribute to depletion of antioxidative activity. Antioxidative deficiency (glutathione, vitamin E, phosphatidylcholine) and excess free radicals are believed to subsequently contribute to the progression of alcoholic liver disease [PMID 12901271]. Polymorphic loci for genes encoding enzymes of ethanol degradation pathways have been identified and resulting variant isoenzymes characterized and found to exhibit distinct kinetic properties. Indeed, genetically determined differences in ethanol metabolism may, in part, account for the variability of individual susceptibility to the physical complications of alcohol abuse [PMID 3519419].

Reaction steps:
1. ethanol + NAD+ <=> acetaldehyde + NADH + H+ (EC 1.1.1.1; ALCOHOL-DEHYDROG-RXN)
   enzyme: alcohol dehydrogenase, encoded by ADH (AT1G77120); evidence: PMID 2277648
2. acetaldehyde + H2O + NAD+ => acetate + NADH + 2 H+ (EC 1.2.1.3; RXN66-3)
   enzyme: acetaldehyde dehydrogenase, encoded by AT3G48000; evidence: PMID 19320993. Note: This enzyme is predicted to act as the primary acetaldehyde dehydrogenase required for oxidative ethanol degradation in Arabidopsis plants. Mutations in this enzyme reduce the incorporation of radio- labeled ethanol into lipids, suggesting that the "pyruvate dehydrogenase bypass" is disrupted by the loss of this gene's activity [PMID 19320993].
3. coenzyme A + acetate + ATP <=> acetyl-CoA + pyrophosphate + AMP (EC 6.2.1.1; ACETATE--COA-LIGASE-RXN)
   enzyme: acetate-CoA ligase, encoded by AT3G16910
   enzyme: acetate--CoA ligase, encoded by AT5G23050, AT1G55320
   enzyme: acetate-CoA ligase, encoded by AT5G36880; located in plastid; evidence: PMID 10859180, 18552233. Note: This enzyme plays a role in converting acetate to acetyl-coA in the plastids[PMID 10859180]. It does not appear to be a major contributor to fatty acid biosynthesis based on mutant phenotypes. The enzyme seems to act as a monomer and may play an important role in preventing the toxic accumulation of fermentation products including acetaldehyde, acetate, and ethanol. It participates in the pyruvate dehydrogenase bypass pathway [PMID 18552233].

Genes (23): ADH1, ALDH2B4, AAE7, AAE17, ACS, AAE18, HOT5, AT5G24760, AT5G42250, AT4G22110, AT1G64710, AT1G22430, AT1G32780, AT1G22440, SAG13, ALDH2B7, ALDH2C4, ALDH3F1, ALDH22A1, ALDH3I1, ALDH7B4, ALDH3H1, AAE1
